Organism: Galleria mellonella (Greater wax moth)

Member: Carotenoid isomerooxygenase, gene ninaB, UniProt A8Y9I2, EC 1.13.11.65
  all-trans-zeaxanthin + O2 = (3R)-11-cis-3-hydroxyretinal + (3R)-all-trans-3-hydroxyretinal [RHEA:33931] PMID:19020100
  Cofactors: Fe(2+)

Pathway: retinol metabolism (cofactor metabolism) in Galleria mellonella (Greater wax moth).
